lycopene beta cyclase (LCY1, UniProt Q38933)

Organism: Arabidopsis thaliana
Cofactors: NADH
EC: 5.5.1.19

Function
Lycopene beta cyclase is an enzyme in the chloroplast that catalyzes two reactions in the zeaxanthin biosynthesis pathway. It converts lycopene into gamma-carotene and gamma-carotene into beta-carotene. Lycopene beta cyclase requires NAD(P)H as a cofactor.

Reactions catalysed
Lycopene => γ-Carotene
γ-Carotene => B-Carotene
Neurosporene => β-Zeacarotene
β-Zeacarotene => 7,8-Dihydro-beta-carotene
δ-Carotene => α-Carotene